Pathway figure: Overview of the pathway of conversion of linoleic and Alpha-linolenic acids to longer chain more unsaturated n-6 and n-3 polyunsaturated fatty acids (PUFAs)
Paper: Can Early Omega-3 Fatty Acid Exposure Reduce Risk of Childhood Allergic Disease?. Elizabeth A. Miles, et al. Nutrients. 2017 Jul;9(7):784. PMC5537898, F1

Caption: Overview of the pathway of conversion of linoleic and α-linolenic acids to longer chain more unsaturated n-6 and n-3 polyunsaturated fatty acids (PUFAs).
